Curated chemical-gene interactions, Comparative Toxicogenomics Database
Organism: Homo sapiens

The compound results in decreased expression of protein:
- CLDN5, OCLN (PMID 30605748)

The compound results in increased expression of mRNA:
- CCND1 (PMID 32360641)

The compound results in decreased methylation of promoter:
- CDKN1A (PMID 32360641)

The compound results in increased methylation of promoter:
- TP53 (PMID 32360641)

Effects on cell and tissue processes:
- the compound results in decreased C-5 methylation of cytosine, in Blood Cells (PMID 32360641)
- the compound results in decreased cellular metabolic process, in Neural Stem Cells, Cells, Cultured (PMID 30605748)
- the compound affects establishment of endothelial barrier, in Brain, Microvessels, Endothelial Cells, Cells, Cultured (PMID 30605748)
- [the compound affects establishment of endothelial barrier] which results in increased transport of Mannitol, in Brain, Microvessels, Endothelial Cells, Cells, Cultured (PMID 30605748)
- the compound results in increased glucose import, in Brain, Microvessels, Endothelial Cells, Cells, Cultured (PMID 30605748)

Compound: 2-amino-3-(3-hydrox-5(2-methyl-2H-tetrazol-5-yl)isoxazol-4-yl)propionic acid (MeSH C418233)
